# neuregulin 2
KEGG ortholog K05456
Symbol: NRG2

Pathways:
- EGFR tyrosine kinase inhibitor resistance (map01521)
- ErbB signaling pathway (map04012)
- Amyotrophic lateral sclerosis (map05014)

Functional classification:
- KEGG Orthology (KO) > Brite Hierarchies > Protein families: signaling and cellular processes > Cytokines and neuropeptides
- Cytokines and neuropeptides > Cytokines > Growth factors (RTK binding)

Genes in model organisms:
- Homo sapiens (human): NRG2
- Mus musculus (house mouse): Nrg2
- Rattus norvegicus (rat): Nrg2
- Danio rerio (zebrafish): nrg2a, nrg2b

References:
- Higashiyama S et al. A novel brain-derived member of the epidermal growth factor family that interacts with ErbB3 and ErbB4. J Biochem 122:675-80 (1997) PMID:9348101
